A mathematical model (Mus musculus)

Compartments: cytoplasm (size 1) GO:0005737; nucleus (size 1) GO:0005634

Species
- IKK [cytoplasm]: initial 0; UniProt Q60680 Chuk; UniProt O88522 Ikbkg; UniProt O88351 Ikbkb
- IKK_IkBalpha [cytoplasm]: initial 0; UniProt Q9Z1E3 Nfkbia; UniProt Q60680 Chuk; UniProt O88522 Ikbkg; UniProt O88351 Ikbkb
- IKK_IkBalpha_NFkB [cytoplasm]: initial 0; UniProt P25799 Nfkb1; UniProt Q9Z1E3 Nfkbia; UniProt Q60680 Chuk; UniProt O88522 Ikbkg; UniProt O88351 Ikbkb
- IKK_IkBbeta [cytoplasm]: initial 0; UniProt Q60778 Nfkbib; UniProt Q60680 Chuk; UniProt O88522 Ikbkg; UniProt O88351 Ikbkb
- IKK_IkBbeta_NFkB [cytoplasm]: initial 0; UniProt P25799 Nfkb1; UniProt Q60778 Nfkbib; UniProt O88522 Ikbkg; UniProt O88351 Ikbkb; UniProt Q60680 Chuk
- IKK_IkBeps [cytoplasm]: initial 0; UniProt O54910 Nfkbie; UniProt Q60680 Chuk; UniProt O88522 Ikbkg; UniProt O88351 Ikbkb
- IKK_IkBeps_NFkB [cytoplasm]: initial 0; UniProt P25799 Nfkb1; UniProt Q60680 Chuk; UniProt O88522 Ikbkg; UniProt O88351 Ikbkb; UniProt O54910 Nfkbie
- IkBalpha [cytoplasm]: initial 0.1; UniProt Q9Z1E3 Nfkbia
- IkBalpha_NFkB [cytoplasm]: initial 0; UniProt Q9Z1E3 Nfkbia; UniProt P25799 Nfkb1
- IkBalpha_nuc [nucleus]: initial 0; UniProt Q9Z1E3 Nfkbia
- IkBalpha_nuc_NFkB_nuc [nucleus]: initial 0; UniProt P25799 Nfkb1; UniProt Q9Z1E3 Nfkbia
- IkBalpha_transcript [nucleus]: initial 0
- IkBbeta [cytoplasm]: initial 0; UniProt Q60778 Nfkbib
- IkBbeta_NFkB [cytoplasm]: initial 0; UniProt P25799 Nfkb1; UniProt Q60778 Nfkbib
- IkBbeta_nuc [nucleus]: initial 0; UniProt Q60778 Nfkbib
- IkBbeta_nuc_NFkB_nuc [nucleus]: initial 0; UniProt P25799 Nfkb1; UniProt Q60778 Nfkbib
- IkBbeta_transcript [nucleus]: initial 0
- IkBeps [cytoplasm]: initial 0; UniProt O54910 Nfkbie
- IkBeps_NFkB [cytoplasm]: initial 0; UniProt P25799 Nfkb1; UniProt O54910 Nfkbie
- IkBeps_nuc [nucleus]: initial 0; UniProt O54910 Nfkbie
- IkBeps_nuc_NFkB_nuc [nucleus]: initial 0; UniProt P25799 Nfkb1; UniProt O54910 Nfkbie
- IkBeps_transcript [nucleus]: initial 0
- NFkB [cytoplasm]: initial 0.1; UniProt P25799 Nfkb1
- NFkB_nuc [nucleus]: initial 0.001; UniProt P25799 Nfkb1

Reactions
1. NFkB-IkBalpha complex formation: NFkB [cytoplasm] + IkBalpha [cytoplasm] <=> IkBalpha_NFkB [cytoplasm]
   rate = cytoplasm * (a4 * IkBalpha * NFkB - d4 * IkBalpha_NFkB)
   GO:0005515
2. IkBalpha degradation: IkBalpha_NFkB [cytoplasm] => NFkB [cytoplasm]
   rate = cytoplasm * deg4 * IkBalpha_NFkB
   GO:0044257
3. IkBbeta degradation: IkBbeta_NFkB [cytoplasm] => NFkB [cytoplasm]
   rate = cytoplasm * deg4 * IkBbeta_NFkB
   GO:0044257
4. IkBeps degradation: IkBeps_NFkB [cytoplasm] => NFkB [cytoplasm]
   rate = cytoplasm * deg4 * IkBeps_NFkB
   GO:0044257
5. NFkB translocation: NFkB [cytoplasm] <=> NFkB_nuc [nucleus]
   rate = cytoplasm * k1 * NFkB - nucleus * k01 * NFkB_nuc
   GO:0000060
6. NFkB-IkBalpha complex formation: NFkB_nuc [nucleus] + IkBalpha_nuc [nucleus] <=> IkBalpha_nuc_NFkB_nuc [nucleus]
   rate = nucleus * (a4 * IkBalpha_nuc * NFkB_nuc - d4 * IkBalpha_nuc_NFkB_nuc)
   GO:0005515, GO:0043623
7. NFkB-IkBbeta complex formation: NFkB_nuc [nucleus] + IkBbeta_nuc [nucleus] <=> IkBbeta_nuc_NFkB_nuc [nucleus]
   rate = nucleus * (a5 * IkBbeta_nuc * NFkB_nuc - d5 * IkBbeta_nuc_NFkB_nuc)
   GO:0005515, GO:0043623
8. NFkB-IkBeps complex formation: NFkB_nuc [nucleus] + IkBeps_nuc [nucleus] <=> IkBeps_nuc_NFkB_nuc [nucleus]
   rate = nucleus * (a6 * IkBeps_nuc * NFkB_nuc - d6 * IkBeps_nuc_NFkB_nuc)
   GO:0005515, GO:0043623
9. IkBalpha transcription: (nothing) => IkBalpha_transcript [nucleus]
   rate = nucleus * tr2a
   GO:0006351
10. IkBalpha inducible transcription: (nothing) => IkBalpha_transcript [nucleus]
   modifier: NFkB_nuc [nucleus] (raises the rate)
   rate = nucleus * tr2 * NFkB_nuc^2
   GO:0006351
11. IkBalpha transcript degradation: IkBalpha_transcript [nucleus] => (nothing)
   rate = nucleus * tr3 * IkBalpha_transcript
   GO:0006402
12. NFkB-IkBbeta complex formation: NFkB [cytoplasm] + IkBbeta [cytoplasm] <=> IkBbeta_NFkB [cytoplasm]
   rate = cytoplasm * (a5 * IkBbeta * NFkB - d5 * IkBbeta_NFkB)
   GO:0005515
13. IkBbeta transcription: (nothing) => IkBbeta_transcript [nucleus]
   rate = nucleus * tr2b
   GO:0006351
14. IkBbeta transcript degradation: IkBbeta_transcript [nucleus] => (nothing)
   rate = nucleus * tr3 * IkBbeta_transcript
   GO:0006402
15. IkBeps transcription: (nothing) => IkBeps_transcript [nucleus]
   rate = nucleus * tr2e
   GO:0006351
16. IkBeps transcript degradation: IkBeps_transcript [nucleus] => (nothing)
   rate = nucleus * tr3 * IkBeps_transcript
   GO:0006402
17. IKK-IkBalpha complex formation: IKK [cytoplasm] + IkBalpha [cytoplasm] <=> IKK_IkBalpha [cytoplasm]
   rate = cytoplasm * (a1 * IkBalpha * IKK - d1 * IKK_IkBalpha)
   GO:0005515, GO:0043623
18. IkBalpha synthesis: (nothing) => IkBalpha [cytoplasm]
   modifier: IkBalpha_transcript [nucleus] (raises the rate)
   rate = nucleus * tr1 * IkBalpha_transcript
   GO:0006412
19. IkBalpha degradation: IkBalpha [cytoplasm] => (nothing)
   rate = cytoplasm * deg1 * IkBalpha
   GO:0044257
20. IkBalpha translocation: IkBalpha [cytoplasm] <=> IkBalpha_nuc [nucleus]
   rate = cytoplasm * tp1 * IkBalpha - nucleus * tp2 * IkBalpha_nuc
   GO:0000060
21. IKK-IkBbeta complex formation: IKK [cytoplasm] + IkBbeta [cytoplasm] <=> IKK_IkBbeta [cytoplasm]
   rate = cytoplasm * (a2 * IkBbeta * IKK - d2 * IKK_IkBbeta)
   GO:0005515, GO:0043623
22. IkBbeta synthesis: (nothing) => IkBbeta [cytoplasm]
   modifier: IkBbeta_transcript [nucleus] (raises the rate)
   rate = nucleus * tr1 * IkBbeta_transcript
   GO:0006412
23. NFkB-IkBeps complex formation: NFkB [cytoplasm] + IkBeps [cytoplasm] <=> IkBeps_NFkB [cytoplasm]
   rate = cytoplasm * (a6 * IkBeps * NFkB - d6 * IkBeps_NFkB)
   GO:0005515
24. IkBbeta degradation: IkBbeta [cytoplasm] => (nothing)
   rate = cytoplasm * deg1 * IkBbeta
   GO:0044257
25. IkBbeta translocation: IkBbeta [cytoplasm] <=> IkBbeta_nuc [nucleus]
   rate = cytoplasm * 0.5 * tp1 * IkBbeta - nucleus * 0.5 * tp2 * IkBbeta_nuc
   GO:0000060
26. IKK-IkBeps complex formation: IKK [cytoplasm] + IkBeps [cytoplasm] <=> IKK_IkBeps [cytoplasm]
   rate = cytoplasm * (a3 * IkBeps * IKK - d3 * IKK_IkBeps)
   GO:0005515, GO:0043623
27. IkBeps synthesis: (nothing) => IkBeps [cytoplasm]
   modifier: IkBeps_transcript [nucleus] (raises the rate)
   rate = nucleus * tr1 * IkBeps_transcript
   GO:0006412
28. IkBeps degradation: IkBeps [cytoplasm] => (nothing)
   rate = cytoplasm * deg1 * IkBeps
   GO:0044257
29. IkBeps translocation: IkBeps [cytoplasm] <=> IkBeps_nuc [nucleus]
   rate = cytoplasm * 0.5 * tp1 * IkBeps - nucleus * 0.5 * tp2 * IkBeps_nuc
   GO:0000060
30. IKK-binary IkBalpha NFkB complex formation: IKK [cytoplasm] + IkBalpha_NFkB [cytoplasm] <=> IKK_IkBalpha_NFkB [cytoplasm]
   rate = cytoplasm * (a7 * IKK * IkBalpha_NFkB - d1 * IKK_IkBalpha_NFkB)
   GO:0043623, GO:0005515
31. IkBalpha_NFkB translocation: IkBalpha_nuc_NFkB_nuc [nucleus] => IkBalpha_NFkB [cytoplasm]
   rate = nucleus * k2 * IkBalpha_nuc_NFkB_nuc
   GO:0006611
32. IKK binary IkBbeta NFkB complex formation: IKK [cytoplasm] + IkBbeta_NFkB [cytoplasm] <=> IKK_IkBbeta_NFkB [cytoplasm]
   rate = cytoplasm * (a8 * IKK * IkBbeta_NFkB - d2 * IKK_IkBbeta_NFkB)
   GO:0005515, GO:0043623
33. IkBbeta_NFkB translocation: IkBbeta_nuc_NFkB_nuc [nucleus] => IkBbeta_NFkB [cytoplasm]
   rate = nucleus * k2_IkBbeta_nuc_NFkB_nuc * (fr_after_trigger + flag_for_after_trigger) * IkBbeta_nuc_NFkB_nuc
   with k2_IkBbeta_nuc_NFkB_nuc = 0.0069
   GO:0006611
34. NFkB-binary IKK IkBalpha complex formation: NFkB [cytoplasm] + IKK_IkBalpha [cytoplasm] <=> IKK_IkBalpha_NFkB [cytoplasm]
   rate = cytoplasm * (a4 * IKK_IkBalpha * NFkB - d4 * IKK_IkBalpha_NFkB)
   GO:0005515, GO:0043623
35. IKK binary IkBeps NFkB complex formation: IKK [cytoplasm] + IkBeps_NFkB [cytoplasm] <=> IKK_IkBeps_NFkB [cytoplasm]
   rate = cytoplasm * (a9 * IKK * IkBeps_NFkB - d3 * IKK_IkBeps_NFkB)
   GO:0005515, GO:0043623
36. IkBeps_NFkB translocation: IkBeps_nuc_NFkB_nuc [nucleus] => IkBeps_NFkB [cytoplasm]
   rate = nucleus * 0.5 * k2_eps * IkBeps_nuc_NFkB_nuc
   GO:0006611
37. IkBalpha degradation: IKK_IkBalpha [cytoplasm] => IKK [cytoplasm]
   rate = cytoplasm * r1 * IKK_IkBalpha
   EC 2.7.11.10, GO:0044257
38. IkBbeta degradation: IKK_IkBbeta [cytoplasm] => IKK [cytoplasm]
   rate = cytoplasm * r2 * IKK_IkBbeta
   EC 2.7.11.10, GO:0044257
39. IkBeps degradation: IKK_IkBeps [cytoplasm] => IKK [cytoplasm]
   rate = cytoplasm * r3 * IKK_IkBeps
   EC 2.7.11.10, GO:0044257
40. IKK consumption: IKK [cytoplasm] => (nothing)
   rate = cytoplasm * k02 * IKK
41. IkBalpha degradation: IKK_IkBalpha_NFkB [cytoplasm] => NFkB [cytoplasm] + IKK [cytoplasm]
   rate = cytoplasm * r4 * IKK_IkBalpha_NFkB
   EC 2.7.11.10, GO:0044257
42. NFkB binary IKK IkBbeta complex formation: NFkB [cytoplasm] + IKK_IkBbeta [cytoplasm] <=> IKK_IkBbeta_NFkB [cytoplasm]
   rate = cytoplasm * (a5 * IKK_IkBbeta * NFkB - d5 * IKK_IkBbeta_NFkB)
   GO:0005515, GO:0043623
43. IkBbeta degradation: IKK_IkBbeta_NFkB [cytoplasm] => NFkB [cytoplasm] + IKK [cytoplasm]
   rate = cytoplasm * r5 * IKK_IkBbeta_NFkB
   EC 2.7.11.10, GO:0044257
44. NFkB binary IKK IkBeps complex formation: NFkB [cytoplasm] + IKK_IkBeps [cytoplasm] <=> IKK_IkBeps_NFkB [cytoplasm]
   rate = cytoplasm * (a6 * IKK_IkBeps * NFkB - d6 * IKK_IkBeps_NFkB)
   GO:0005515, GO:0043623
45. IkBeps degradation: IKK_IkBeps_NFkB [cytoplasm] => NFkB [cytoplasm] + IKK [cytoplasm]
   rate = cytoplasm * r6 * IKK_IkBeps_NFkB
   EC 2.7.11.10, GO:0044257

Rules and equations
- d(fr_after_trigger)/dt = trigger_value * (-0.5) / (1 + t - 2000)^2
- Total_NFkBn = IkBbeta_nuc_NFkB_nuc + NFkB_nuc
- Total_IkBeps = IkBeps + IkBeps_NFkB + IKK_IkBeps + IKK_IkBeps_NFkB
- Total_IkBbeta = IkBbeta + IkBbeta_NFkB + IKK_IkBbeta + IKK_IkBbeta_NFkB
- Total_IkBalpha = IkBalpha + IkBalpha_NFkB + IKK_IkBalpha + IKK_IkBalpha_NFkB

Parameters
a1 = 1.35; a2 = 0.36; a3 = 0.54; a4 = 30; a5 = 30; a6 = 30; a7 = 11.1; a8 = 2.88; a9 = 4.2; d1 = 0.075; d2 = 0.105; d3 = 0.105
d4 = 0.03; d5 = 0.03; d6 = 0.03; deg1 = 0.00678; deg4 = 0.00135; flag_for_after_trigger = 0.5; fr = 1; fr_after_trigger = 0.5; k01 = 0.0048; k02 = 0.0072; k1 = 5.4; k2 = 0.828
k2_beta = 0.624; k2_eps = 0.624; r1 = 0.2442; r2 = 0.09; r3 = 0.132; r4 = 1.224; r5 = 0.45; r6 = 0.66; tp1 = 0.018; tp2 = 0.012; tr1 = 0.2448; tr2 = 0.99
tr2a = 9.25e-05; tr2b = 0; tr2e = 0; tr3 = 0.0168; trigger_value = 0

Events
- event_0000001: when t >= 2000 and trigger_value = 0, set trigger_value = 1, IKK = 0.1, flag_for_after_trigger = 0

This is hoffmann1 (SBML model, repository ICB-DCM/solverstudy).

Organism: Mus musculus